Equation: neomycin C + 2-oxoglutarate = 6'''-deamino-6'''-oxoneomycin C + L-glutamate
Left side:
- neomycin C [neomycin C(6+)]: CHEBI:65077; formula C23H52N6O13, charge 6; SMILES [NH3+]C[C@H]1O[C@H](O[C@H]2[C@H](O[C@@H]3O[C@H](CO)[C@@H](O[C@H]4O[C@H](C[NH3+])[C@@H](O)[C@H](O)[C@H]4[NH3+])[C@H]3O)[C@@H](O)[C@H]([NH3+])C[C@@H]2[NH3+])[C@H]([NH3+])[C@@H](O)[C@@H]1O
- 2-oxoglutarate [2-oxoglutarate(2−)]: CHEBI:16810; formula C5H4O5, charge -2; SMILES O=C([O-])CCC(=O)C(=O)[O-]
Right side:
- 6'''-deamino-6'''-oxoneomycin C [6'''-oxoneomycin C(5+)]: CHEBI:65068; formula C23H48N5O14, charge 5; SMILES [NH3+]C[C@H]1O[C@H](O[C@H]2[C@H](O[C@@H]3O[C@H](CO)[C@@H](O[C@H]4O[C@H](C=O)[C@@H](O)[C@H](O)[C@H]4[NH3+])[C@H]3O)[C@@H](O)[C@H]([NH3+])C[C@@H]2[NH3+])[C@H]([NH3+])[C@@H](O)[C@@H]1O
- L-glutamate [L-glutamate(1−)]: CHEBI:29985; formula C5H8NO4, charge -1; SMILES [NH3+][C@@H](CCC(=O)[O-])C(=O)[O-]
Reaction SMILES (left to right): [NH3+]C[C@H]1O[C@H](O[C@H]2[C@H](O[C@@H]3O[C@H](CO)[C@@H](O[C@H]4O[C@H](C[NH3+])[C@@H](O)[C@H](O)[C@H]4[NH3+])[C@H]3O)[C@@H](O)[C@H]([NH3+])C[C@@H]2[NH3+])[C@H]([NH3+])[C@@H](O)[C@@H]1O.O=C([O-])CCC(=O)C(=O)[O-]>>[NH3+]C[C@H]1O[C@H](O[C@H]2[C@H](O[C@@H]3O[C@H](CO)[C@@H](O[C@H]4O[C@H](C=O)[C@@H](O)[C@H](O)[C@H]4[NH3+])[C@H]3O)[C@@H](O)[C@H]([NH3+])C[C@@H]2[NH3+])[C@H]([NH3+])[C@@H](O)[C@@H]1O.[NH3+][C@@H](CCC(=O)[O-])C(=O)[O-]
Status: approved, chemically balanced.

Enzymes curated in Swiss-Prot (1 proteins, 1 organisms):
- Streptomyces fradiae (Streptomyces roseoflavus): neoN (Q53U08; experimental; PMID:17206729)

Literature: PMID:21689223, PMID:17206729, PMID:21983602

Enzyme classification: EC 2.6.1.95, neomycin C transaminase
Cross-references: KEGG R08903; MetaCyc RXN-13175
Rhea entry RHEA:33959.
